Organism: Pyrococcus horikoshii (strain ATCC 700860 / DSM 12428 / JCM 9974 / NBRC 100139 / OT-3)

Member: Phosphoenolpyruvate carboxykinase [GTP], gene pckG (PH0312), UniProt O58050, EC 4.1.1.32
  oxaloacetate + GTP = phosphoenolpyruvate + GDP + CO2 [RHEA:10388]
  Cofactors: Mn(2+)
  Location: Cytoplasm
  Evidence for the pathway: by sequence model
Member: Probable phosphoenolpyruvate synthase, gene ppsA (PH0092), UniProt O57830, EC 2.7.9.2
  pyruvate + ATP + H2O = phosphoenolpyruvate + AMP + phosphate + 2 H(+) [RHEA:11364]
  Cofactors: Mg(2+)
  Function: Catalyzes the phosphorylation of pyruvate to phosphoenolpyruvate.
Member: Triosephosphate isomerase, gene tpiA (PH1884), UniProt O59536, EC 5.3.1.1
  D-glyceraldehyde 3-phosphate = dihydroxyacetone phosphate [RHEA:18585]
  Location: Cytoplasm
  Function: Involved in the gluconeogenesis. Catalyzes stereospecifically the conversion of dihydroxyacetone phosphate (DHAP) to D-glyceraldehyde-3-phosphate (G3P).
  Evidence for the pathway: by sequence model

Pathway: gluconeogenesis (carbohydrate biosynthesis) in Pyrococcus horikoshii (strain ATCC 700860 / DSM 12428 / JCM 9974 / NBRC 100139 / OT-3).
